An enzyme

## Reaction
p-tRNAHis + ATP + GTP + H2O = pGp-tRNAHis + AMP + 2 diphosphate (overall reaction)
(1a) p-tRNAHis + ATP = App-tRNAHis + diphosphate
(1b) App-tRNAHis + GTP = pppGp-tRNAHis + AMP
(1c) pppGp-tRNAHis + H2O = pGp-tRNAHis + diphosphate

## Substrates
p-tRNAHis; ATP; GTP; H2O; App-tRNAHis; pppGp-tRNAHis

## Products
pGp-tRNAHis; AMP; diphosphate; App-tRNAHis; pppGp-tRNAHis

This enzyme is tRNAHis guanylyltransferase.
EC 2.7.7.79
Class: Transferases > Transferring phosphorus-containing groups > Nucleotidyltransferases
Systematic name: p-tRNAHis:GTP guanylyltransferase (ATP-hydrolysing)
Also called: histidine tRNA guanylyltransferase; Thg1p (ambiguous); Thg1 (ambiguous)

## Comment
In eukarya an additional guanosine residue is added post-transcriptionally to the 5'-end of tRNAHis molecules. The addition occurs opposite a universally conserved adenosine73 and is thus the result of a non-templated 3'-5' addition reaction. The additional guanosine residue is an important determinant for aminoacylation by EC 6.1.1.21, histidine---tRNA ligase.The enzyme requires a divalent cation for activity [2]. ATP activation is not required when the substrate contains a 5'-triphosphate (ppp-tRNAHis) [3].

## Orthologs
tRNA(His) guanylyltransferase (THG1, K10761): human THG1L; budding yeast THG1; Arabidopsis AT2G31580, AT2G32320

## History
EC 2.7.7.79 created 2011

## References
Jahn D and Pande S. Histidine tRNA guanylyltransferase from Saccharomyces cerevisiae. II. Catalytic mechanism. J Biol Chem 266:22832-6 (1991) PMID:1660462
Pande S et al. Histidine tRNA guanylyltransferase from Saccharomyces cerevisiae. I. Purification and physical properties. J Biol Chem 266:22826-31 (1991) PMID:1660461
Gu W et al. tRNAHis maturation: an essential yeast protein catalyzes addition of a guanine nucleotide to the 5' end of tRNAHis. Genes Dev 17:2889-901 (2003) PMID:14633974
Placido A et al. Plant mitochondria use two pathways for the biogenesis of tRNAHis. Nucleic Acids Res 38:7711-7 (2010) PMID:20660484
Jackman JE and Phizicky EM. Identification of critical residues for G-1 addition and substrate recognition by tRNA(His) guanylyltransferase. Biochemistry 47:4817-25 (2008) PMID:18366186
Hyde SJ et al. tRNA(His) guanylyltransferase (THG1), a unique 3'-5' nucleotidyl transferase, shares unexpected structural homology with canonical 5'-3' DNA polymerases. Proc Natl Acad Sci U S A 107:20305-10 (2010) PMID:21059936
